Clozapine
Macaca fascicularis, Comparative Toxicogenomics Database, MeSH D003024

Clozapine results in increased expression of protein:
- FOS (PMID 14663205)
